Curated chemical-gene interactions, Comparative Toxicogenomics Database
Organism: Rattus norvegicus

The compound results in increased expression of protein:
- Cyp2b1, Cyp2b2 (PMID 7906730)
- Cyp2b3 (PMID 8850324)

The compound results in increased activity of protein:
- Cyp2e1 (PMID 21800547)

The compound affects the expression of mRNA:
- Mbp (PMID 22954530)

Interactions in context:
- the compound inhibits the reaction [Diethylnitrosamine results in increased expression of AFP protein] (PMID 24060683)
- the compound inhibits the reaction [9,10-Dimethyl-1,2-benzanthracene results in decreased activity of CAT protein] (PMID 30027798)
- the compound inhibits the reaction [Diethylnitrosamine results in decreased activity of CAT protein] (PMID 24060683)
- [the compound co-treated with Glycyrrhetinic Acid] results in decreased activity of CYP1A2 protein (PMID 21800547)
- [the compound co-treated with Glycyrrhetinic Acid] results in decreased activity of CYP2E1 protein (PMID 21800547)
- [the compound co-treated with liquiritin] results in decreased activity of CYP2E1 protein (PMID 21800547)
- the compound inhibits the reaction [9,10-Dimethyl-1,2-benzanthracene results in decreased activity of GPX1 protein] (PMID 30027798)
- the compound inhibits the reaction [9,10-Dimethyl-1,2-benzanthracene results in decreased activity of GSR protein] (PMID 30027798)
- the compound inhibits the reaction [9,10-Dimethyl-1,2-benzanthracene results in decreased activity of GSTA1 protein] (PMID 30027798)
- the compound inhibits the reaction [Diethylnitrosamine results in increased expression of PCNA protein] (PMID 24060683)
- the compound inhibits the reaction [9,10-Dimethyl-1,2-benzanthracene results in decreased activity of SOD1 protein] (PMID 30027798)

Effects on cell and tissue processes:
- the compound inhibits the reaction [Diethylnitrosamine results in increased angiogenesis] (PMID 24060683)
- [Diethylnitrosamine co-treated with the compound] results in increased apoptotic process (PMID 24060683)
- the compound inhibits the reaction [9,10-Dimethyl-1,2-benzanthracene affects cell redox homeostasis], in Mammary Glands, Animal (PMID 30027798)
- the compound inhibits the reaction [9,10-Dimethyl-1,2-benzanthracene results in increased cytochrome biosynthetic process], in Liver, Microsomes (PMID 30027798)
- the compound inhibits the reaction [9,10-Dimethyl-1,2-benzanthracene results in increased cytochrome biosynthetic process], in Mammary Glands, Animal (PMID 30027798)
- the compound inhibits the reaction [9,10-Dimethyl-1,2-benzanthracene results in increased lipid biosynthetic process], in Serum (PMID 30027798)
- the compound inhibits the reaction [9,10-Dimethyl-1,2-benzanthracene results in increased lipid biosynthetic process], in Mammary Glands, Animal (PMID 30027798)
- the compound inhibits the reaction [9,10-Dimethyl-1,2-benzanthracene affects membrane lipid catabolic process], in Mammary Glands, Animal (PMID 30027798)

Compound: brucine (MeSH C083806)
